1-(9Z)-octadecenoyl,2-(9Z)-hexadecenoyl-sn-glycerol 3-phosphate (cpd30437) in ModelSEED biochemistry

Formed in:
- Hexadecenoyl-ACP + 1-octadec-9-enoyl-sn-glycerol 3-phosphate <=> ACP + 1-(9Z)-octadecenoyl,2-(9Z)-hexadecenoyl-sn-glycerol 3-phosphate (rxn34853)
- ATP + 1,2-Diacyl-sn-glycerol (1-(9Z)-octadecenoyl,2-(9Z)-hexadecenoyl, 18:1(9Z)/16:1(9Z)) <=> ADP + H+ + 1-(9Z)-octadecenoyl,2-(9Z)-hexadecenoyl-sn-glycerol 3-phosphate (rxn34887)
Consumed in:
- H2O + 1-(9Z)-octadecenoyl,2-(9Z)-hexadecenoyl-sn-glycerol 3-phosphate <=> Phosphate + 1,2-Diacyl-sn-glycerol (1-(9Z)-octadecenoyl,2-(9Z)-hexadecenoyl, 18:1(9Z)/16:1(9Z)) (rxn35006)